Automatic matches of the figure's words to Homo sapiens gene names (unchecked): F2, C2, PC, C4B, CS

Caption: The protein C pathway
Paper: Rational Diagnosis of Cardiovascular Disease. Mathias M. Müller, et al. EJIFCC. 2003 Jul;14(2):95-103. PMC6169142, F3
Pathway figure: The protein C pathway
